A mathematical model


Species
- Cdk1CycB: symbol Cdk1CycB1; initial 20
- APC: symbol APC1; initial 0
- CycB: symbol CycB1; initial 60

Reactions
1. R4: (nothing) => Cdk1CycB
   modifiers: APC, CycB
   rate = (Ks1 - (Adeg1 * Cdk1CycB1) - (Bdeg1 * pow(APC1,n_apc1) * Cdk1CycB1 / (pow(EC50apc1,n_apc1) + pow(APC1,n_apc1))) + ((Acdc1 + (Bcdc1 * pow(Cdk1CycB1,n_cdc1) / (pow(EC50cdc1,n_cdc1) + pow(Cdk1CycB1,n_cdc1)))) * (CycB1 - Cdk1CycB1)) - ((Awee1 + (Bwee1 * pow(EC50wee1,n_wee1) / (pow(EC50wee1,n_wee1) + pow(Cdk1CycB1,n_wee1)))) * Cdk1CycB1))
   in Cell
2. R5: (nothing) => CycB
   modifier: APC
   rate = (Ks1 - (Adeg1 * CycB1) - (Bdeg1 * pow(APC1,n_apc1) * CycB1 / (pow(EC50apc1,n_apc1) + pow(APC1,n_apc1))))
   in Cell
3. R6: (nothing) => APC
   modifier: Cdk1CycB
   rate = (((AK1 + (BK1 * pow((0.005 * Cdk1CycB1),n_K1) / (pow((0.005 * Cdk1CycB1),n_K1) + pow(EC50K1,n_K1)))) * (1.0 - APC1)) - ((AP1 + (BP1 * pow(EC50P1,n_P1) / (pow(APC1,n_P1) + pow(EC50P1,n_P1)))) * APC1))
   in Cell

Parameters
Ks1 = 0.1; Adeg1 = 0.001; Bdeg1 = 0.02; Acdc1 = 0.5; Bcdc1 = 1.5; EC50cdc1 = 30; n_cdc1 = 10; Awee1 = 0.5; Bwee1 = 1; EC50wee1 = 30; n_wee1 = 10; EC50apc1 = 0.5
n_apc1 = 10; AK1 = 0; BK1 = 0.25; EC50K1 = 0.18; n_K1 = 5; AP1 = 0.025; BP1 = 0.5; EC50P1 = 0.18; n_P1 = 5

This is Araujo2016_orig (Virtual Cell model, repository virtualcell/vcdb).

Publication: PMID 27768873